Organism: Homo sapiens

Regulation collected from pathway and interaction resources:
1. ARNT+HIF1A complex activates [this gene product] [SPIKE; PMID 15184875, 18314489]
2. HIF1A (Hypoxia-inducible factor 1-alpha) activates [this gene product] [ACSN, BioGRID, Wang; PMID 16585195, 26164067]
3. PRKACA (cAMP-dependent protein kinase catalytic subunit alpha) activates [this gene product] [PhosphoSite, SIGNOR, iPTMnet; PMID 22037869, 28692057]
4. Signalling regulators without a cited paper, each activates [this gene product]: ARNT, SP1, SP3 [Wang]
5. Signalling regulators without a cited paper, each inhibits [this gene product]: MDGA1 [Wang]
6. HIF1A (Hypoxia-inducible factor 1-alpha) induces transcription of [this gene product] [DoRothEA-A, ExTRI, HTRIdb, PAZAR, Pavlidis2021, RegNetwork, TFe, TRED, TRRUST, DoRothEA confidence A; PMID 11156414, 12154057, 12171890, 15184875, 15199132, 15833446, 16270297, 17486380, 19154183, 19238077, 19828020, 20127031, 21775632, 24386511]
7. SP1 (Transcription factor Sp1) induces transcription of [this gene product] [DoRothEA-A, ExTRI, HTRI, HTRIdb, TRRUST, DoRothEA confidence A; PMID 11429308, 11672442, 12615703, 15184875, 16270297]
8. ARNT (Aryl hydrocarbon receptor nuclear translocator) induces transcription of [this gene product] [ExTRI, GEREDB, PAZAR, SIGNOR, TRRUST, DoRothEA confidence D; PMID 19154183, 22387692, 15184875]
9. EPAS1 (Endothelial PAS domain-containing protein 1) induces transcription of [this gene product] [DoRothEA-A, GEREDB, PAZAR, RegNetwork, TRED, TRRUST, DoRothEA confidence A; PMID 12171890, 20061373]
10. SP3 (Transcription factor Sp3) induces transcription of [this gene product] [DoRothEA-A, ExTRI, HTRI, HTRIdb, RegNetwork, TRED, TRRUST, DoRothEA confidence A; PMID 11672442, 12615703]
11. AHR (Aryl hydrocarbon receptor) represses transcription of [this gene product] [GEREDB, Pavlidis2021, TRRUST, DoRothEA confidence D; PMID 19154183]
12. AR (Androgen receptor) regulates transcription of [this gene product] [HTRIdb; PMID 20610535]
13. ATF4 (Cyclic AMP-dependent transcription factor ATF-4) induces transcription of [this gene product] [ExTRI, TRRUST, DoRothEA confidence D; PMID 19564335]
14. EP300 (Histone acetyltransferase p300) induces transcription of [this gene product] [TRRUST; PMID 16270297]
15. ETS1 (Protein C-ets-1) represses transcription of [this gene product] [TRRUST, DoRothEA confidence D; PMID 18381358]
16. FOS (Protein c-Fos) induces transcription of [this gene product] [HTRI, HTRIdb, DoRothEA confidence D; PMID 11672442]
17. HDAC4 (Histone deacetylase 4) induces transcription of [this gene product] [TRRUST; PMID 20110259]
18. VHL (von Hippel-Lindau disease tumor suppressor) induces transcription of [this gene product] [TRRUST; PMID 15754010]
19. Small molecules without a cited paper, each acts on [this gene product]: 5329102 [CancerDrugsDB]
20. Phosphorylation at Thr443 by PRKACA [PhosphoSite, SIGNOR; PMID 22037869]
21. Binding partners, no direction known: [this gene product] [DIP, HINT; PMID 19805286, 26522624, 27439028, 29928486, 31588921, 31740053, 32971003, 35008553, 37022308, 37837260]; CTNNB1 [BioGRID, HPRD; PMID 14567991]; GLRX3 [HINT, HuRI, IntAct; PMID 26871637, 32296183]

Intercellular roles and location: cell surface, intracellular, plasma membrane, plasma membrane transmembrane, receptor, transmembrane, transmembrane predicted

Target: CA9
Identifier: Q16790
Protein name: Carbonic anhydrase 9